Candidate Homo sapiens genes, from OCR of the figure and alias matching: ASPG, PPY, CBL, HLA-DRB1

Caption: Asp and aromatic amino acid biosynthetic pathways in plants. A, Postchorismate pathway leading to the biosynthesis of aromatic amino acids. CM, Chorismate mutase; E4P, d-erythrose 4-phosphate; 4-HPP, 4-hydroxyphenylpyruvate; PEP, phosphoenolpyruvate; PPY, phenylpyruvate. B, Asp-derived amino acid biosynthesis. ALS, Acetolactate synthase; AS, Asn synthetase; ASN, asparaginase; BCAT, branched-chain aminotransferase; CBL, cystathionine β-lyase; CGS, cystathionine γ-synthase; DAP-D, diaminopimelate decarboxylase; DAP-F, diaminopimelate epimerase; DHAD, dihydroxy acid dehydratase; DHDPR, dihydrodipicolinate reductase; DHDPS, dihydrodipicolinate synthase; HSDH, homoserine dehydrogenase; HSK, homoserine kinase; KARI, ketol-acid reductoisomerase; MS, Met synthase; TD, Thr deaminase; TS, Thr synthase.
Paper: Deciphering the Role of Aspartate and Prephenate Aminotransferase Activities in Plastid Nitrogen Metabolism. Fernando de la Torre, et al. Plant Physiol. 2014 Jan;164(1):92-104. PMC3875828, F1
Pathway figure: Asp and aromatic amino acid biosynthetic pathways in plants
